Curated chemical-gene interactions, Comparative Toxicogenomics Database
Organism: Homo sapiens

The compound results in decreased activity of protein:
- CYP2C9, CYP3A4, UGT1A10, UGT1A6, UGT1A8 (PMID 31515991)

The compound results in decreased expression of protein:
- BCL2, BCL2L1, VEGFA (PMID 30236598)

The compound affects the localization of protein:
- AIFM1, ENDOG (PMID 30817944)

The compound results in increased expression of protein:
- DDIT3 (PMID 30817944)

Interactions in context:
- TNFRSF10B protein affects the reaction [[TNFSF10 protein co-treated with the compound] affects the localization of AIFM1 protein] (PMID 30817944)
- [TNFSF10 protein co-treated with the compound] affects the localization of AIFM1 protein (PMID 30817944)
- the compound inhibits the reaction [VEGFA protein results in increased phosphorylation of AKT1 protein] (PMID 30236598)
- [TNFSF10 protein co-treated with the compound] results in decreased phosphorylation of AKT1 protein (PMID 30817944)
- [the compound co-treated with TNFSF10 protein] results in increased expression of BAX protein (PMID 30817944)
- TNFRSF10B protein affects the reaction [[the compound co-treated with TNFSF10 protein] results in increased expression of BAX protein] (PMID 30817944)
- [the compound co-treated with TNFSF10 protein] results in decreased expression of BCL2 protein (PMID 30817944)
- TNFRSF10B protein affects the reaction [[the compound co-treated with TNFSF10 protein] results in decreased expression of BCL2 protein] (PMID 30817944)
- [the compound co-treated with TNFSF10 protein] affects the expression of CASP10 protein (PMID 30817944)
- [the compound co-treated with TNFSF10 protein] results in increased expression of CASP3 protein (PMID 30817944)
- TNFRSF10B protein affects the reaction [[the compound co-treated with TNFSF10 protein] results in increased expression of CASP3 protein] (PMID 30817944)
- [the compound co-treated with TNFSF10 protein] results in increased expression of CASP8 protein (PMID 30817944)
- TNFRSF10B protein affects the reaction [[the compound co-treated with TNFSF10 protein] results in increased expression of CASP8 protein] (PMID 30817944)
- [the compound co-treated with TNFSF10 protein] results in increased expression of CASP9 protein (PMID 30817944)
- TNFRSF10B protein affects the reaction [[the compound co-treated with TNFSF10 protein] results in increased expression of CASP9 protein] (PMID 30817944)
- CYP2C19 protein results in increased metabolism of the compound (PMID 31515991)
- Omeprazole inhibits the reaction [CYP2C19 protein results in increased metabolism of the compound] (PMID 31515991)
- CYP2C8 protein results in increased metabolism of the compound (PMID 31515991)
- Quercetin inhibits the reaction [CYP2C8 protein results in increased metabolism of the compound] (PMID 31515991)
- CYP2C9 protein results in increased metabolism of the compound (PMID 31515991)
- Sulfaphenazole inhibits the reaction [CYP2C9 protein results in increased metabolism of the compound] (PMID 31515991)
- CYP2D6 protein results in increased metabolism of the compound (PMID 31515991)
- Quinidine inhibits the reaction [CYP2D6 protein results in increased metabolism of the compound] (PMID 31515991)
- TNFRSF10B protein affects the reaction [[TNFSF10 protein co-treated with the compound] results in increased expression of DDIT3 protein] (PMID 30817944)
- [TNFSF10 protein co-treated with the compound] results in increased expression of DDIT3 protein (PMID 30817944)
- [TNFSF10 protein co-treated with the compound] affects the localization of ENDOG protein (PMID 30817944)
- the compound inhibits the reaction [VEGFA protein results in increased activity of and results in increased phosphorylation of KDR protein] (PMID 30236598)
- the compound inhibits the reaction [VEGFA protein results in increased phosphorylation of MAPK1 protein] (PMID 30236598)
- the compound inhibits the reaction [VEGFA protein results in increased phosphorylation of MAPK3 protein] (PMID 30236598)
- the compound inhibits the reaction [VEGFA protein results in increased phosphorylation of MTOR protein] (PMID 30236598)
- [TNFSF10 protein co-treated with the compound] results in decreased phosphorylation of MTOR protein (PMID 30817944)
- [the compound co-treated with TNFSF10 protein] results in increased cleavage of PARP1 protein (PMID 30817944)
- TNFRSF10B protein affects the reaction [[the compound co-treated with TNFSF10 protein] results in increased cleavage of PARP1 protein] (PMID 30817944)
- the compound inhibits the reaction [VEGFA protein results in increased phosphorylation of SRC protein] (PMID 30236598)
- TNFRSF10B protein affects the reaction [[TNFSF10 protein co-treated with the compound] results in increased expression of TNFRSF10B protein] (PMID 30817944)
- TNFRSF10B protein affects the reaction [[TNFSF10 protein co-treated with the compound] results in increased expression of TP53 protein] (PMID 30817944)
- [TNFSF10 protein co-treated with the compound] results in increased expression of TNFRSF10B protein (PMID 30817944)
- [TNFSF10 protein co-treated with the compound] results in increased expression of TP53 protein (PMID 30817944)

Effects on cell and tissue processes:
- the compound inhibits the reaction [VEGFA protein results in increased branching involved in blood vessel morphogenesis], in Human Umbilical Vein Endothelial Cells (PMID 30236598)
- the compound results in decreased cell population proliferation, in Human Umbilical Vein Endothelial Cells (PMID 30236598)
- the compound results in increased cellular response to DNA damage stimulus, in Prostate, Tumor Cells, Cultured (PMID 30817944)
- the compound inhibits the reaction [VEGFA protein results in increased wound healing, spreading of cells], in Human Umbilical Vein Endothelial Cells (PMID 30236598)

Compound: auriculasin (MeSH C516713)
